Organism: Anoxybacillus flavithermus (strain DSM 21510 / WK1)

Member: Heptaprenylglyceryl phosphate synthase, gene pcrB (Aflv_0245), UniProt B7GFU9, EC 2.5.1.n9
  sn-glycerol 1-phosphate + all-trans-heptaprenyl diphosphate = 3-heptaprenyl-sn-glycero-1-phosphate + diphosphate [RHEA:33495]
  Cofactors: Mg(2+)
  Evidence for the pathway: by sequence model

Pathway: glycerophospholipid metabolism (membrane lipid metabolism) in Anoxybacillus flavithermus (strain DSM 21510 / WK1).
